Automatic matches of the figure's words to Homo sapiens gene names (unchecked): COA1, MYLK, TMPO, TIMP3, MMP12, SPN, POR, SKI

Caption: Big data analytics for aortic aneurysm. (A-B) Big data analytics with 160790 cross analyses for overall signaling of aortic aneurysm based on up-to-date RNA-seq data from humans, mouse and rat. In IPA of Pathways and Lists, aortic aneurysm was set as the keywords. (C-D) 155028 cross analyses for overall signaling of aortic dissection based on up-to-date RNA-seq data from humans, mouse and rat. (E-F) 160097 cross analyses for overall signaling of aortic dissection based on up-to-date RNA-seq data from humans, mouse and rat. (G-H) 127340 cross analyses for overall signaling of aortic dissection based on up-to-date RNA-seq data from humans, mouse and rat. (B, D and F) Red: increased measurement. Green: decreased measurement. Orange: predicted activation. Bule: predicted inhibition. Glos indicates activity when opposite of measurement. The lines indicate the predicated relationship (orange: leads to activation; blue: leads to inhibition; yellow: findings inconsistent with state of downstream molecule; grey: effect not predicted
Paper: Big data analytics and scRNA-seq in human aortic aneurysms and dissections: role of endothelial MerTK. Shijie Liu, et al. Theranostics. 2025;15(1). PMC11667232, F6
Pathway figure: Big data analytics for aortic aneurysm
